CAMK4
Type: protein
Organism: Homo sapiens
Identifier: Q16566
Protein name: Calcium/calmodulin-dependent protein kinase type IV

Curated causal relations that act on it:
1. CAMKK1 (Calcium/calmodulin-dependent protein kinase kinase 1) up-regulates CAMK4 by phosphorylation at Thr200 (EHQVLMKtVCGTPGY).
  Evidence (PMID 10770941; Homo sapiens): Ca(2+)/calmodulin-dependent protein kinase kinase (CaM-KK) is a novel member of the CaM kinase family, which specifically phosphorylates and activates CaM kinase I and IV
  Evidence (PMID 15769749; Homo sapiens): Phosphorylation of ca(2+)/cam-bound camkiv on its activation loop threonine (residue thr(200) in human camkiv) by ca(2+)/calmodulin-dependent kinase kinase leads to increased camkiv kinase activity.
  Evidence (PMID 15143065; Homo sapiens): In response to an increase in intracellular Ca2+, CaMKIV binds Ca2+/CaM and becomes phosphorylated on T200 by CaMKK.
2. CAMKK2 (Calcium/calmodulin-dependent protein kinase kinase 2) up-regulates the activity of CAMK4 by phosphorylation at Thr200 (EHQVLMKtVCGTPGY).
  Evidence (PMID 7615569): Phosphorylation and activation of Ca(2+)-calmodulin-dependent protein kinase IV by Ca(2+)-calmodulin-dependent protein kinase Ia kinase. Phosphorylation of threonine 196 is essential for activation.
3. PPM1F (Protein phosphatase 1F) down-regulates the activity of CAMK4 by dephosphorylation.
  Evidence (PMID 11726284; Homo sapiens): Calmodulin-dependent protein kinase phosphatase (CaMKP) dephosphorylates and concomitantly deactivates multifunctional Ca(2+)/calmodulin-dependent protein kinases , such as CaMKI, CaMKII, and CaMKIV.